Reaction catalysed:
- tryprostatin B + reduced [NADPH--hemoprotein reductase] + O2 = 6-hydroxytryprostatin B + oxidized [NADPH--hemoprotein reductase] + H2O + H(+)
Rhea reactions: tryprostatin B + reduced [NADPH--hemoprotein reductase] + O2 = 6-hydroxytryprostatin B + oxidized [NADPH--hemoprotein reductase] + H2O + H(+) (RHEA:35955)
Cofactors recorded on its proteins: heme (3)
Pathways recorded on its proteins:
- Mycotoxin biosynthesis (3)

Swiss-Prot proteins (3 in 3 organisms):
- Aspergillus fischeri (strain ATCC 1020 / DSM 3700 / CBS 544.65 / FGSC A1164 / JCM 1740 / NRRL 181 / WB 181) (Neosartorya fischeri): ftmC (A1DA60)
- Aspergillus fumigatus (Neosartorya fumigata): ftmC (B9WZX1)
- Aspergillus fumigatus (strain ATCC MYA-4609 / CBS 101355 / FGSC A1100 / Af293) (Neosartorya fumigata): ftmC (Q4WAW5)

This is EC 1.14.14.118, tryprostatin B 6-hydroxylase.
Class: Oxidoreductases (EC 1.-.-.-) > Acting on paired donors, with incorporation or reduction of molecular oxygen. The oxygen incorporated need not be derived from O2 (EC 1.14.-.-) > With reduced flavin or flavoprotein as one donor, and incorporation of one atom of oxygen (EC 1.14.14.-)
Comments:
- A cytochrome P450 (heme-thiolate) protein.
- Involved in the biosynthetic pathways of several indole alkaloids such as tryprostatins, fumitremorgins and verruculogen.
- Formerly EC 1.14.13.176.
